6-chloro-2,3,4,9-tetrahydro-1H-carbazole-1-carboxamide
Homo sapiens, Comparative Toxicogenomics Database, MeSH C550547

6-chloro-2,3,4,9-tetrahydro-1H-carbazole-1-carboxamide results in decreased activity of protein:
- SIRT3, SIRT6 (PMID 26518726)
- SIRT1 (PMID 20426787)
- SIRT2 (PMID 24998427)

6-chloro-2,3,4,9-tetrahydro-1H-carbazole-1-carboxamide results in decreased expression of protein:
- ABCC3, SIRT1, SIRT2 (PMID 29545174)

6-chloro-2,3,4,9-tetrahydro-1H-carbazole-1-carboxamide affects the expression of mRNA:
- ABCB1, ABCC3 (PMID 29545174)

6-chloro-2,3,4,9-tetrahydro-1H-carbazole-1-carboxamide results in increased expression of mRNA:
- MMP1 (PMID 20426787)
- REST (PMID 26307266)

6-chloro-2,3,4,9-tetrahydro-1H-carbazole-1-carboxamide results in increased expression of protein:
- REST (PMID 26307266)
- SIRT1 (PMID 24726431)

6-chloro-2,3,4,9-tetrahydro-1H-carbazole-1-carboxamide affects the expression of protein:
- ABCB1 (PMID 29545174)

6-chloro-2,3,4,9-tetrahydro-1H-carbazole-1-carboxamide results in decreased expression of mRNA:
- MIR34A (PMID 24726431)

6-chloro-2,3,4,9-tetrahydro-1H-carbazole-1-carboxamide results in decreased phosphorylation of protein:
- NOS3 (PMID 30431688)

6-chloro-2,3,4,9-tetrahydro-1H-carbazole-1-carboxamide results in decreased degradation of protein:
- SQSTM1 (PMID 25943029)

6-chloro-2,3,4,9-tetrahydro-1H-carbazole-1-carboxamide results in increased acetylation of protein:
- TP53 (PMID 24726431)

Interactions in context:
- 6-chloro-2,3,4,9-tetrahydro-1H-carbazole-1-carboxamide inhibits the reaction [ACACB protein affects the reaction [Glucose results in decreased expression of PPARGC1A protein]] (PMID 33957017)
- 6-chloro-2,3,4,9-tetrahydro-1H-carbazole-1-carboxamide inhibits the reaction [ACACB protein affects the reaction [Glucose results in decreased expression of SIRT1 protein]] (PMID 33957017)
- 6-chloro-2,3,4,9-tetrahydro-1H-carbazole-1-carboxamide inhibits the reaction [NAD inhibits the reaction [Oleic Acid results in decreased phosphorylation of AKT1 protein]] (PMID 25536389)
- 6-chloro-2,3,4,9-tetrahydro-1H-carbazole-1-carboxamide inhibits the reaction [N-(oxo-5,6-dihydrophenanthridin-2-yl)-N,N-dimethylacetamide hydrochloride inhibits the reaction [Oleic Acid results in decreased phosphorylation of AKT1 protein]] (PMID 25536389)
- 6-chloro-2,3,4,9-tetrahydro-1H-carbazole-1-carboxamide inhibits the reaction [catalpol inhibits the reaction [Lipopolysaccharides results in decreased expression of BCL2 protein]] (PMID 37436358)
- BRD2 mutant form inhibits the reaction [6-chloro-2,3,4,9-tetrahydro-1H-carbazole-1-carboxamide promotes the reaction [lipopolysaccharide, E coli O55-B5 results in increased secretion of CXCL8 protein]] (PMID 26212199)
- BRD4 mutant form inhibits the reaction [6-chloro-2,3,4,9-tetrahydro-1H-carbazole-1-carboxamide promotes the reaction [lipopolysaccharide, E coli O55-B5 results in increased secretion of CXCL8 protein]] (PMID 26212199)
- 6-chloro-2,3,4,9-tetrahydro-1H-carbazole-1-carboxamide inhibits the reaction [forsythoside B inhibits the reaction [TNF protein results in increased expression of CASP1 protein]] (PMID 38471628)
- 6-chloro-2,3,4,9-tetrahydro-1H-carbazole-1-carboxamide inhibits the reaction [Camptothecin results in increased activity of CASP3 protein] (PMID 24726431)
- 6-chloro-2,3,4,9-tetrahydro-1H-carbazole-1-carboxamide inhibits the reaction [catalpol inhibits the reaction [Lipopolysaccharides results in increased cleavage of CASP3 protein]] (PMID 37436358)
- 6-chloro-2,3,4,9-tetrahydro-1H-carbazole-1-carboxamide promotes the reaction [Camptothecin results in increased activity of CASP3 protein] (PMID 24726431)
- 6-chloro-2,3,4,9-tetrahydro-1H-carbazole-1-carboxamide inhibits the reaction [Camptothecin results in increased activity of CASP7 protein] (PMID 24726431)
- 6-chloro-2,3,4,9-tetrahydro-1H-carbazole-1-carboxamide promotes the reaction [Camptothecin results in increased activity of CASP7 protein] (PMID 24726431)
- 6-chloro-2,3,4,9-tetrahydro-1H-carbazole-1-carboxamide inhibits the reaction [GHRL protein modified form results in increased expression of CAT mRNA] (PMID 24486147)
- 6-chloro-2,3,4,9-tetrahydro-1H-carbazole-1-carboxamide promotes the reaction [TNF protein results in decreased expression of and affects the localization of CDH1 protein] (PMID 31472180)
- Lithocholic Acid inhibits the reaction [6-chloro-2,3,4,9-tetrahydro-1H-carbazole-1-carboxamide promotes the reaction [TNF protein results in decreased expression of and affects the localization of CDH1 protein]] (PMID 31472180)
- 6-chloro-2,3,4,9-tetrahydro-1H-carbazole-1-carboxamide inhibits the reaction [Nicotinamide Mononucleotide inhibits the reaction [Hydrogen Peroxide results in increased expression of CDKN1A protein]] (PMID 37640247)
- 6-chloro-2,3,4,9-tetrahydro-1H-carbazole-1-carboxamide inhibits the reaction [Nicotinamide Mononucleotide inhibits the reaction [Hydrogen Peroxide results in increased expression of CDKN2A protein]] (PMID 37640247)
- 6-chloro-2,3,4,9-tetrahydro-1H-carbazole-1-carboxamide promotes the reaction [TNF protein results in decreased expression of and affects the localization of CLDN1 protein] (PMID 31472180)
- Lithocholic Acid inhibits the reaction [6-chloro-2,3,4,9-tetrahydro-1H-carbazole-1-carboxamide promotes the reaction [TNF protein results in decreased expression of and affects the localization of CLDN1 protein]] (PMID 31472180)
- 6-chloro-2,3,4,9-tetrahydro-1H-carbazole-1-carboxamide promotes the reaction [Ethanol results in increased expression of CRP protein] (PMID 27989594)
- 6-chloro-2,3,4,9-tetrahydro-1H-carbazole-1-carboxamide promotes the reaction [lipopolysaccharide, E coli O55-B5 results in increased secretion of CXCL8 protein] (PMID 26212199)
- (+)-JQ1 compound inhibits the reaction [6-chloro-2,3,4,9-tetrahydro-1H-carbazole-1-carboxamide promotes the reaction [lipopolysaccharide, E coli O55-B5 results in increased secretion of CXCL8 protein]] (PMID 26212199)
- 6-chloro-2,3,4,9-tetrahydro-1H-carbazole-1-carboxamide inhibits the reaction [sodium arsenate results in decreased expression of EPO mRNA] (PMID 38876227)
- 6-chloro-2,3,4,9-tetrahydro-1H-carbazole-1-carboxamide inhibits the reaction [3-Hydroxybutyric Acid inhibits the reaction [ERCC6 gene mutant form results in increased abundance of Superoxides]] (PMID 25440059)
- [6-chloro-2,3,4,9-tetrahydro-1H-carbazole-1-carboxamide results in decreased activity of SIRT1 protein] which results in decreased expression of FBXO32 mRNA (PMID 22146233)
- 6-chloro-2,3,4,9-tetrahydro-1H-carbazole-1-carboxamide results in decreased expression of and results in increased acetylation of FOXO1 protein (PMID 29545174)
- 6-chloro-2,3,4,9-tetrahydro-1H-carbazole-1-carboxamide inhibits the reaction [SIRT1 protein promotes the reaction [Resveratrol results in increased expression of GCK mRNA]] (PMID 21163946)
- 6-chloro-2,3,4,9-tetrahydro-1H-carbazole-1-carboxamide inhibits the reaction [GHRL protein modified form results in increased expression of SOD2 mRNA] (PMID 24486147)
- 6-chloro-2,3,4,9-tetrahydro-1H-carbazole-1-carboxamide inhibits the reaction [forsythoside B inhibits the reaction [TNF protein results in increased expression of GSDMD protein]] (PMID 38471628)
- 6-chloro-2,3,4,9-tetrahydro-1H-carbazole-1-carboxamide inhibits the reaction [NAD inhibits the reaction [Oleic Acid results in decreased phosphorylation of GSK3B protein]] (PMID 25536389)
- 6-chloro-2,3,4,9-tetrahydro-1H-carbazole-1-carboxamide inhibits the reaction [N-(oxo-5,6-dihydrophenanthridin-2-yl)-N,N-dimethylacetamide hydrochloride inhibits the reaction [Oleic Acid results in decreased phosphorylation of GSK3B protein]] (PMID 25536389)
- 6-chloro-2,3,4,9-tetrahydro-1H-carbazole-1-carboxamide promotes the reaction [7,8-Dihydro-7,8-dihydroxybenzo(a)pyrene 9,10-oxide results in increased acetylation of HMGB1 protein] (PMID 37436145)
- 6-chloro-2,3,4,9-tetrahydro-1H-carbazole-1-carboxamide promotes the reaction [7,8-Dihydro-7,8-dihydroxybenzo(a)pyrene 9,10-oxide results in increased expression of and results in increased secretion of HMGB1 protein] (PMID 37436145)
- 6-chloro-2,3,4,9-tetrahydro-1H-carbazole-1-carboxamide promotes the reaction [7,8-Dihydro-7,8-dihydroxybenzo(a)pyrene 9,10-oxide results in increased expression of HMGB1 mRNA] (PMID 37436145)
- 6-chloro-2,3,4,9-tetrahydro-1H-carbazole-1-carboxamide inhibits the reaction [catalpol inhibits the reaction [Lipopolysaccharides results in decreased expression of HMOX1 protein]] (PMID 37436358)
- 6-chloro-2,3,4,9-tetrahydro-1H-carbazole-1-carboxamide inhibits the reaction [Melatonin inhibits the reaction [bisphenol A results in decreased expression of HMOX1 protein]] (PMID 36549428)
- 6-chloro-2,3,4,9-tetrahydro-1H-carbazole-1-carboxamide inhibits the reaction [Resveratrol inhibits the reaction [TNF protein results in increased expression of ICAM1 protein]] (PMID 24145604)
- 6-chloro-2,3,4,9-tetrahydro-1H-carbazole-1-carboxamide inhibits the reaction [forsythoside B inhibits the reaction [TNF protein results in increased expression of IL1B protein]] (PMID 38471628)
- 6-chloro-2,3,4,9-tetrahydro-1H-carbazole-1-carboxamide inhibits the reaction [[Resveratrol results in increased activity of SIRT1 protein] inhibits the reaction [IL1B protein results in increased expression of MMP1 protein]] (PMID 20426787)
- 6-chloro-2,3,4,9-tetrahydro-1H-carbazole-1-carboxamide promotes the reaction [7,8-Dihydro-7,8-dihydroxybenzo(a)pyrene 9,10-oxide results in increased expression of IL1B mRNA] (PMID 37436145)
- 6-chloro-2,3,4,9-tetrahydro-1H-carbazole-1-carboxamide promotes the reaction [7,8-Dihydro-7,8-dihydroxybenzo(a)pyrene 9,10-oxide results in increased secretion of IL1B protein] (PMID 37436145)
- 6-chloro-2,3,4,9-tetrahydro-1H-carbazole-1-carboxamide promotes the reaction [IL1B protein results in increased expression of MMP1 mRNA] (PMID 20426787)
- [6-chloro-2,3,4,9-tetrahydro-1H-carbazole-1-carboxamide results in decreased activity of SIRT1 protein] promotes the reaction [IL1B protein results in increased expression of MMP1 protein] (PMID 20426787)
- [6-chloro-2,3,4,9-tetrahydro-1H-carbazole-1-carboxamide results in decreased activity of SIRT1 protein] promotes the reaction [IL1B protein results in increased expression of MMP3 protein] (PMID 20426787)
- 6-chloro-2,3,4,9-tetrahydro-1H-carbazole-1-carboxamide promotes the reaction [7,8-Dihydro-7,8-dihydroxybenzo(a)pyrene 9,10-oxide results in increased expression of IL6 mRNA] (PMID 37436145)
- 6-chloro-2,3,4,9-tetrahydro-1H-carbazole-1-carboxamide inhibits the reaction [SIRT1 protein inhibits the reaction [Resveratrol promotes the reaction [Glucose results in increased secretion of INS protein]]] (PMID 21163946)
- 6-chloro-2,3,4,9-tetrahydro-1H-carbazole-1-carboxamide inhibits the reaction [NAD inhibits the reaction [Oleic Acid results in decreased phosphorylation of INSR protein]] (PMID 25536389)
- 6-chloro-2,3,4,9-tetrahydro-1H-carbazole-1-carboxamide inhibits the reaction [N-(oxo-5,6-dihydrophenanthridin-2-yl)-N,N-dimethylacetamide hydrochloride inhibits the reaction [Oleic Acid results in decreased phosphorylation of INSR protein]] (PMID 25536389)
- 6-chloro-2,3,4,9-tetrahydro-1H-carbazole-1-carboxamide inhibits the reaction [Resveratrol promotes the reaction [JUN protein binds to REST promoter]] (PMID 26307266)
- 6-chloro-2,3,4,9-tetrahydro-1H-carbazole-1-carboxamide inhibits the reaction [Resveratrol results in increased expression of JUN mRNA] (PMID 26307266)
- 6-chloro-2,3,4,9-tetrahydro-1H-carbazole-1-carboxamide inhibits the reaction [Resveratrol results in increased expression of JUN protein modified form] (PMID 26307266)
- 6-chloro-2,3,4,9-tetrahydro-1H-carbazole-1-carboxamide inhibits the reaction [[TNF protein co-treated with Resveratrol] results in increased expression of MAP1LC3B protein alternative form] (PMID 24145604)
- 6-chloro-2,3,4,9-tetrahydro-1H-carbazole-1-carboxamide inhibits the reaction [Quercetin inhibits the reaction [Isoniazid results in decreased phosphorylation of MAPK1 protein]] (PMID 31332904)
- 6-chloro-2,3,4,9-tetrahydro-1H-carbazole-1-carboxamide inhibits the reaction [Quercetin inhibits the reaction [Isoniazid results in decreased phosphorylation of MAPK3 protein]] (PMID 31332904)
- [6-chloro-2,3,4,9-tetrahydro-1H-carbazole-1-carboxamide results in decreased activity of SIRT1 protein] which results in increased expression of MMP1 mRNA (PMID 20426787)
- [6-chloro-2,3,4,9-tetrahydro-1H-carbazole-1-carboxamide results in decreased activity of SIRT1 protein] which results in increased expression of MMP1 protein (PMID 20426787)
- [6-chloro-2,3,4,9-tetrahydro-1H-carbazole-1-carboxamide results in decreased activity of SIRT1 protein] which results in increased expression of MMP3 mRNA (PMID 20426787)
- [6-chloro-2,3,4,9-tetrahydro-1H-carbazole-1-carboxamide results in decreased activity of SIRT1 protein] which results in increased expression of MMP3 protein (PMID 20426787)
- 6-chloro-2,3,4,9-tetrahydro-1H-carbazole-1-carboxamide inhibits the reaction [Resveratrol inhibits the reaction [TNF protein results in increased expression of MMP9 protein]] (PMID 24145604)
- 6-chloro-2,3,4,9-tetrahydro-1H-carbazole-1-carboxamide inhibits the reaction [Resveratrol results in increased activity of NAMPT protein] (PMID 24603648)
- 6-chloro-2,3,4,9-tetrahydro-1H-carbazole-1-carboxamide inhibits the reaction [catalpol inhibits the reaction [Lipopolysaccharides results in decreased expression of NFE2L2 protein]] (PMID 37436358)
- 6-chloro-2,3,4,9-tetrahydro-1H-carbazole-1-carboxamide inhibits the reaction [Melatonin inhibits the reaction [bisphenol A results in decreased expression of NFE2L2 protein]] (PMID 36549428)
- 6-chloro-2,3,4,9-tetrahydro-1H-carbazole-1-carboxamide inhibits the reaction [forsythoside B inhibits the reaction [TNF protein results in increased expression of NLRP3 protein]] (PMID 38471628)
- 6-chloro-2,3,4,9-tetrahydro-1H-carbazole-1-carboxamide inhibits the reaction [Nicotinamide Mononucleotide inhibits the reaction [[NNT protein inhibits the reaction [NNT protein modified form results in decreased susceptibility to Cisplatin]] which results in increased expression of SQSTM1 protein]] (PMID 36336710)
- Glucose inhibits the reaction [6-chloro-2,3,4,9-tetrahydro-1H-carbazole-1-carboxamide results in decreased phosphorylation of NOS3 protein] (PMID 30431688)
- [salvianolic acid co-treated with Glucose] inhibits the reaction [6-chloro-2,3,4,9-tetrahydro-1H-carbazole-1-carboxamide results in decreased phosphorylation of NOS3 protein] (PMID 30431688)
- 6-chloro-2,3,4,9-tetrahydro-1H-carbazole-1-carboxamide inhibits the reaction [Melatonin inhibits the reaction [bisphenol A results in decreased expression of NQO1 protein]] (PMID 36549428)
- 6-chloro-2,3,4,9-tetrahydro-1H-carbazole-1-carboxamide inhibits the reaction [Nicotinamide Mononucleotide results in increased expression of NQO1 protein] (PMID 37640247)
- 6-chloro-2,3,4,9-tetrahydro-1H-carbazole-1-carboxamide promotes the reaction [TNF protein results in decreased expression of and affects the localization of OCLN protein] (PMID 31472180)
- Lithocholic Acid inhibits the reaction [6-chloro-2,3,4,9-tetrahydro-1H-carbazole-1-carboxamide promotes the reaction [TNF protein results in decreased expression of and affects the localization of OCLN protein]] (PMID 31472180)
- 6-chloro-2,3,4,9-tetrahydro-1H-carbazole-1-carboxamide inhibits the reaction [Camptothecin results in increased cleavage of PARP1 protein] (PMID 24726431)
- 6-chloro-2,3,4,9-tetrahydro-1H-carbazole-1-carboxamide promotes the reaction [Camptothecin results in increased cleavage of PARP1 protein] (PMID 24726431)
- 6-chloro-2,3,4,9-tetrahydro-1H-carbazole-1-carboxamide inhibits the reaction [SIRT1 protein promotes the reaction [Resveratrol results in increased expression of PDX1 mRNA]] (PMID 21163946)
- 6-chloro-2,3,4,9-tetrahydro-1H-carbazole-1-carboxamide inhibits the reaction [Melatonin inhibits the reaction [bisphenol A results in decreased expression of PPARGC1A protein]] (PMID 36549428)
- 6-chloro-2,3,4,9-tetrahydro-1H-carbazole-1-carboxamide inhibits the reaction [Resveratrol inhibits the reaction [TNF protein results in increased expression of PTGS2 protein]] (PMID 24145604)
- 6-chloro-2,3,4,9-tetrahydro-1H-carbazole-1-carboxamide inhibits the reaction [forsythoside B inhibits the reaction [TNF protein results in increased phosphorylation of RELA protein]] (PMID 38471628)
- 6-chloro-2,3,4,9-tetrahydro-1H-carbazole-1-carboxamide promotes the reaction [7,8-Dihydro-7,8-dihydroxybenzo(a)pyrene 9,10-oxide results in increased phosphorylation of RELA protein] (PMID 37436145)
- 6-chloro-2,3,4,9-tetrahydro-1H-carbazole-1-carboxamide inhibits the reaction [Resveratrol results in decreased expression of REST mRNA] (PMID 26307266)
- 6-chloro-2,3,4,9-tetrahydro-1H-carbazole-1-carboxamide inhibits the reaction [Resveratrol results in decreased expression of REST protein] (PMID 26307266)
- 6-chloro-2,3,4,9-tetrahydro-1H-carbazole-1-carboxamide inhibits the reaction [Resveratrol results in decreased acetylation of SDHA protein] (PMID 24178296)
- 6-chloro-2,3,4,9-tetrahydro-1H-carbazole-1-carboxamide inhibits the reaction [forsythoside B inhibits the reaction [TNF protein results in decreased expression of SIRT1 protein]] (PMID 38471628)
- 6-chloro-2,3,4,9-tetrahydro-1H-carbazole-1-carboxamide inhibits the reaction [[Glucose co-treated with Resveratrol] results in increased expression of SIRT1 protein] (PMID 24064760)
- 6-chloro-2,3,4,9-tetrahydro-1H-carbazole-1-carboxamide inhibits the reaction [Melatonin inhibits the reaction [bisphenol A results in decreased expression of SIRT1 protein]] (PMID 36549428)
- 6-chloro-2,3,4,9-tetrahydro-1H-carbazole-1-carboxamide inhibits the reaction [NAD promotes the reaction [Oleic Acid results in decreased activity of SIRT1 protein]] (PMID 25536389)
- 6-chloro-2,3,4,9-tetrahydro-1H-carbazole-1-carboxamide inhibits the reaction [Resveratrol inhibits the reaction [Palmitic Acid results in decreased activity of SIRT1 protein]] (PMID 25943029)
- 6-chloro-2,3,4,9-tetrahydro-1H-carbazole-1-carboxamide inhibits the reaction [Resveratrol results in increased activity of SIRT1 protein] (PMID 24603648, 25849131)
- 6-chloro-2,3,4,9-tetrahydro-1H-carbazole-1-carboxamide inhibits the reaction [Resveratrol results in increased expression of SIRT1 mRNA] (PMID 23358928)
- 6-chloro-2,3,4,9-tetrahydro-1H-carbazole-1-carboxamide inhibits the reaction [Resveratrol results in increased expression of SIRT1 protein] (PMID 23358928)
- 6-chloro-2,3,4,9-tetrahydro-1H-carbazole-1-carboxamide inhibits the reaction [SIRT1 protein promotes the reaction [Resveratrol results in increased expression of SLC2A2 mRNA]] (PMID 21163946)
- 6-chloro-2,3,4,9-tetrahydro-1H-carbazole-1-carboxamide inhibits the reaction [SIRT1 protein promotes the reaction [Resveratrol results in increased expression of TFAM mRNA]] (PMID 21163946)
- 6-chloro-2,3,4,9-tetrahydro-1H-carbazole-1-carboxamide promotes the reaction [7,8-Dihydro-7,8-dihydroxybenzo(a)pyrene 9,10-oxide results in decreased expression of SIRT1 protein] (PMID 37436145)
- 6-chloro-2,3,4,9-tetrahydro-1H-carbazole-1-carboxamide promotes the reaction [Ethanol results in decreased expression of SIRT1 protein] (PMID 27989594)
- 6-chloro-2,3,4,9-tetrahydro-1H-carbazole-1-carboxamide promotes the reaction [Palmitic Acid results in decreased activity of SIRT1 protein] (PMID 25943029)
- Camptothecin inhibits the reaction [6-chloro-2,3,4,9-tetrahydro-1H-carbazole-1-carboxamide results in increased expression of SIRT1 protein] (PMID 24726431)
- 6-chloro-2,3,4,9-tetrahydro-1H-carbazole-1-carboxamide inhibits the reaction [Resveratrol results in increased degradation of SQSTM1 protein] (PMID 25943029)
- 6-chloro-2,3,4,9-tetrahydro-1H-carbazole-1-carboxamide inhibits the reaction [Resveratrol inhibits the reaction [Glucose results in increased expression of STAT3 protein modified form]] (PMID 24064760)
- 6-chloro-2,3,4,9-tetrahydro-1H-carbazole-1-carboxamide promotes the reaction [TNF protein results in decreased expression of and affects the localization of TJP1 protein] (PMID 31472180)
- Lithocholic Acid inhibits the reaction [6-chloro-2,3,4,9-tetrahydro-1H-carbazole-1-carboxamide promotes the reaction [TNF protein results in decreased expression of and affects the localization of TJP1 protein]] (PMID 31472180)
- 6-chloro-2,3,4,9-tetrahydro-1H-carbazole-1-carboxamide promotes the reaction [7,8-Dihydro-7,8-dihydroxybenzo(a)pyrene 9,10-oxide results in increased expression of TLR4 mRNA] (PMID 37436145)
- 6-chloro-2,3,4,9-tetrahydro-1H-carbazole-1-carboxamide promotes the reaction [7,8-Dihydro-7,8-dihydroxybenzo(a)pyrene 9,10-oxide results in increased expression of TLR4 protein] (PMID 37436145)
- Camptothecin inhibits the reaction [6-chloro-2,3,4,9-tetrahydro-1H-carbazole-1-carboxamide results in increased acetylation of TP53 protein] (PMID 24726431)

Effects on cell and tissue processes:
- 6-chloro-2,3,4,9-tetrahydro-1H-carbazole-1-carboxamide inhibits the reaction [forsythoside B inhibits the reaction [TNF protein results in increased apoptotic process]], in Coronary Vessels, Endothelial Cells, Cell Line (PMID 38471628)
- 6-chloro-2,3,4,9-tetrahydro-1H-carbazole-1-carboxamide inhibits the reaction [Nicotinamide Mononucleotide inhibits the reaction [[NNT protein results in increased cellular response to cisplatin] which results in increased apoptotic process]], in A549 Cells (PMID 36336710)
- 6-chloro-2,3,4,9-tetrahydro-1H-carbazole-1-carboxamide inhibits the reaction [Quercetin inhibits the reaction [Isoniazid results in increased apoptotic process]], in Hep G2 Cells (PMID 31332904)
- 6-chloro-2,3,4,9-tetrahydro-1H-carbazole-1-carboxamide results in increased apoptotic process, in Hep G2 Cells (PMID 29545174)
- 6-chloro-2,3,4,9-tetrahydro-1H-carbazole-1-carboxamide results in increased apoptotic process, in Liver, Cell Line, Tumor (PMID 29545174)
- 6-chloro-2,3,4,9-tetrahydro-1H-carbazole-1-carboxamide results in increased apoptotic process, in Human Umbilical Vein Endothelial Cells (PMID 30431688)
- Glucose promotes the reaction [6-chloro-2,3,4,9-tetrahydro-1H-carbazole-1-carboxamide results in increased apoptotic process], in Human Umbilical Vein Endothelial Cells (PMID 30431688)
- salvianolic acid inhibits the reaction [Glucose promotes the reaction [6-chloro-2,3,4,9-tetrahydro-1H-carbazole-1-carboxamide results in increased apoptotic process]], in Human Umbilical Vein Endothelial Cells (PMID 30431688)
- 6-chloro-2,3,4,9-tetrahydro-1H-carbazole-1-carboxamide results in decreased cell growth, in Hep G2 Cells (PMID 29545174)
- 6-chloro-2,3,4,9-tetrahydro-1H-carbazole-1-carboxamide results in decreased cell growth, in Liver, Cell Line, Tumor (PMID 29545174)
- 6-chloro-2,3,4,9-tetrahydro-1H-carbazole-1-carboxamide promotes the reaction [6-chloro-2,3,4,9-tetrahydro-1H-carbazole-1-carboxamide results in decreased cell population proliferation], in Keratinocytes, Cell Line (PMID 24726431)
- 6-chloro-2,3,4,9-tetrahydro-1H-carbazole-1-carboxamide promotes the reaction [Camptothecin results in decreased cell population proliferation], in Keratinocytes, Cells, Cultured (PMID 24726431)
- 6-chloro-2,3,4,9-tetrahydro-1H-carbazole-1-carboxamide promotes the reaction [tris(chloroethyl)phosphate results in decreased cell population proliferation], in Fetus, Hepatocytes, Cell Line (PMID 26378621)
- 6-chloro-2,3,4,9-tetrahydro-1H-carbazole-1-carboxamide promotes the reaction [tris(chloroethyl)phosphate results in decreased cell population proliferation], in Hep G2 Cells (PMID 26378621)
- 6-chloro-2,3,4,9-tetrahydro-1H-carbazole-1-carboxamide results in decreased cell population proliferation, in Keratinocytes, Cells, Cultured (PMID 24726431)
- 6-chloro-2,3,4,9-tetrahydro-1H-carbazole-1-carboxamide results in decreased cell population proliferation, in Keratinocytes, Cell Line (PMID 24726431)
- 6-chloro-2,3,4,9-tetrahydro-1H-carbazole-1-carboxamide inhibits the reaction [Nicotinamide Mononucleotide inhibits the reaction [[NNT protein inhibits the reaction [NNT protein modified form results in decreased susceptibility to Cisplatin]] which results in decreased cellular metabolic process]], in A549 Cells (PMID 36336710)
- 6-chloro-2,3,4,9-tetrahydro-1H-carbazole-1-carboxamide inhibits the reaction [Quercetin inhibits the reaction [Isoniazid results in decreased cellular metabolic process]], in Hep G2 Cells (PMID 31332904)
- 6-chloro-2,3,4,9-tetrahydro-1H-carbazole-1-carboxamide results in decreased deacetylase activity, in Hep G2 Cells (PMID 29545174)
- 6-chloro-2,3,4,9-tetrahydro-1H-carbazole-1-carboxamide results in decreased deacetylase activity, in Liver, Cell Line, Tumor (PMID 29545174)
- 6-chloro-2,3,4,9-tetrahydro-1H-carbazole-1-carboxamide inhibits the reaction [forsythoside B inhibits the reaction [TNF protein results in increased lactate dehydrogenase activity]], in Coronary Vessels, Endothelial Cells, Cell Line (PMID 38471628)
- 6-chloro-2,3,4,9-tetrahydro-1H-carbazole-1-carboxamide inhibits the reaction [salvianolic acid B inhibits the reaction [Ethanol results in increased lipid biosynthetic process]], in Hep G2 Cells (PMID 27989594)
- 6-chloro-2,3,4,9-tetrahydro-1H-carbazole-1-carboxamide inhibits the reaction [Resveratrol affects negative regulation of cell death], in Human Umbilical Vein Endothelial Cells (PMID 23358928)
- [Benzoates analog results in increased susceptibility to 6-chloro-2,3,4,9-tetrahydro-1H-carbazole-1-carboxamide] which results in increased negative regulation of cell population proliferation, in Myeloid Cells, Cell Line, Tumor (PMID 29472718)
- 6-chloro-2,3,4,9-tetrahydro-1H-carbazole-1-carboxamide inhibits the reaction [Resveratrol results in increased negative regulation of histone H4 acetylation], in Neurons, Cell Line, Tumor (PMID 26307266)
- 6-chloro-2,3,4,9-tetrahydro-1H-carbazole-1-carboxamide inhibits the reaction [Resveratrol affects negative regulation of protein kinase B signaling], in Hep G2 Cells (PMID 24064760)
- 6-chloro-2,3,4,9-tetrahydro-1H-carbazole-1-carboxamide inhibits the reaction [Resveratrol affects negative regulation of receptor signaling pathway via JAK-STAT], in Hep G2 Cells (PMID 24064760)
- 6-chloro-2,3,4,9-tetrahydro-1H-carbazole-1-carboxamide inhibits the reaction [Resveratrol results in increased negative regulation of transcription by RNA polymerase II], in Neurons, Cell Line, Tumor (PMID 26307266)
- 6-chloro-2,3,4,9-tetrahydro-1H-carbazole-1-carboxamide inhibits the reaction [Resveratrol results in increased phagosome acidification], in Hep G2 Cells (PMID 25943029)
- 6-chloro-2,3,4,9-tetrahydro-1H-carbazole-1-carboxamide results in decreased phagosome acidification, in Hep G2 Cells (PMID 25943029)
- 6-chloro-2,3,4,9-tetrahydro-1H-carbazole-1-carboxamide inhibits the reaction [Resveratrol results in increased positive regulation of autophagosome assembly], in Hep G2 Cells (PMID 25943029)
- 6-chloro-2,3,4,9-tetrahydro-1H-carbazole-1-carboxamide results in decreased positive regulation of autophagosome assembly, in Hep G2 Cells (PMID 25943029)
- 6-chloro-2,3,4,9-tetrahydro-1H-carbazole-1-carboxamide inhibits the reaction [Resveratrol affects positive regulation of autophagy], in Human Umbilical Vein Endothelial Cells (PMID 23358928)
- 6-chloro-2,3,4,9-tetrahydro-1H-carbazole-1-carboxamide inhibits the reaction [Resveratrol affects positive regulation of cell death], in Hep G2 Cells (PMID 24064760)
- 6-chloro-2,3,4,9-tetrahydro-1H-carbazole-1-carboxamide results in increased positive regulation of peptidyl-lysine acetylation, in Neuroglia, Cell Line, Tumor (PMID 34520103)
- 6-chloro-2,3,4,9-tetrahydro-1H-carbazole-1-carboxamide inhibits the reaction [forsythoside B inhibits the reaction [TNF protein results in increased positive regulation of pyroptosis]], in Coronary Vessels, Endothelial Cells, Cell Line (PMID 38471628)
- 6-chloro-2,3,4,9-tetrahydro-1H-carbazole-1-carboxamide results in increased positive regulation of superoxide anion generation, in Fibroblasts, Cell Line, Transformed (PMID 25440059)
- 6-chloro-2,3,4,9-tetrahydro-1H-carbazole-1-carboxamide inhibits the reaction [Resveratrol inhibits the reaction [Glucose affects positive regulation of tyrosine phosphorylation of STAT protein]], in Hep G2 Cells (PMID 24064760)
- [6-chloro-2,3,4,9-tetrahydro-1H-carbazole-1-carboxamide co-treated with Glucose] results in increased reactive oxygen species biosynthetic process, in Human Umbilical Vein Endothelial Cells, Intracellular Space (PMID 30431688)
- salvianolic acid inhibits the reaction [[6-chloro-2,3,4,9-tetrahydro-1H-carbazole-1-carboxamide co-treated with Glucose] results in increased reactive oxygen species biosynthetic process], in Human Umbilical Vein Endothelial Cells, Intracellular Space (PMID 30431688)
- 6-chloro-2,3,4,9-tetrahydro-1H-carbazole-1-carboxamide inhibits the reaction [Nicotinamide Mononucleotide inhibits the reaction [Hydrogen Peroxide results in decreased regulation of actin cytoskeleton organization]], in Human Umbilical Vein Endothelial Cells (PMID 37640247)
- 6-chloro-2,3,4,9-tetrahydro-1H-carbazole-1-carboxamide inhibits the reaction [Quercetin inhibits the reaction [Isoniazid affects regulation of mitochondrial membrane potential]], in Hep G2 Cells (PMID 31332904)
- 6-chloro-2,3,4,9-tetrahydro-1H-carbazole-1-carboxamide results in decreased wound healing, spreading of cells, in Hep G2 Cells (PMID 29545174)
- 6-chloro-2,3,4,9-tetrahydro-1H-carbazole-1-carboxamide results in decreased wound healing, spreading of cells, in Liver, Cell Line, Tumor (PMID 29545174)
